# ARID1A (AT-rich interaction domain 1A)

Organism: Homo sapiens
Source: CollecTRI
Content: signed transcription factor to target gene interactions collected from curated and text-mined resources

Activated targets (1):
- AR (androgen receptor): GEREDB; PMID 12200431

Targets with no sign in the literature, counted as activated by default (7):
- BMP10 (bone morphogenetic protein 10): ExTRI; PMID 22621927
- CDH1 (cadherin 1): ExTRI; PMID 24293408
- CDKN1A (cyclin dependent kinase inhibitor 1A): TRRUST; PMID 21900401
- IL10 (interleukin 10): ExTRI; PMID 22336179
- SMAD3 (SMAD family member 3): TRRUST; PMID 21900401
- SMARCA1 (SNF2 related chromatin remodeling ATPase 1): ExTRI; PMID 24788099
- SMARCA2 (SWI/SNF related BAF chromatin remodeling complex subunit ATPase 2): ExTRI; PMID 22233809
